Target family: Mitochondrial nucleotide transporter subfamily
Class: transporter

Members:
Mitochondrial adenine nucleotide translocator 1: SLC25A4 (solute carrier family 25 member 4)
Mitochondrial adenine nucleotide translocator 2: SLC25A5 (solute carrier family 25 member 5)
Mitochondrial adenine nucleotide translocator 3: SLC25A6 (solute carrier family 25 member 6)
Mitochondrial adenine nucleotide translocator 4: SLC25A31 (solute carrier family 25 member 31)
Graves disease carrier: SLC25A16 (solute carrier family 25 member 16)
Peroxisomal membrane protein: SLC25A17 (solute carrier family 25 member 17)
Mitochondrial ATP-Mg/phosphate carrier 1: SLC25A24 (solute carrier family 25 member 24)
Mitochondrial ATP-Mg/phosphate carrier 2: SLC25A23 (solute carrier family 25 member 23)
Mitochondrial ATP-Mg/phosphate carrier 3: SLC25A25 (solute carrier family 25 member 25)
Mitochondrial ATP-Mg/phosphate carrier 4: SLC25A41 (solute carrier family 25 member 41)
Mitochondrial pyrimidine nucleotide transporter 1: SLC25A33 (solute carrier family 25 member 33)
Mitochondrial pyrimidine nucleotide transporter 2: SLC25A36 (solute carrier family 25 member 36)
SLC25A43: SLC25A43 (solute carrier family 25 member 43)